# Antimicrobials Abbreviations
KEGG BRITE hierarchy br08327

[Antivirals]
Entry, fusion or uncoating inhibitor
  HIV gp41/gp120
    D02499 Enfuvirtide (USAN/INN) EFV EFV
  CCR5 antagonist
    D06670 Maraviroc (JAN/INN) MVC MVC
  Interferon
    DG01750 Interferon alpha IFNα
    D02744 Interferon alfacon-1 (USAN/INN) CIFN
  Influenza virus uncoating inhibitor
    DG00860 Amantadine AMT
    DG00650 Rimantadine RIM
  RSV F protein
    D02737 Palivizumab (USAN/INN) PZ
Genome replication inhibitor
  Herpesvirus DNA polymerase inhibitor
    DG00406 Aciclovir ACV ACV ACV
    D00342 Idoxuridine (JP19/USP/INN) IDU
    DG00645 Vidarabine VDR
    DG00646 Ganciclovir GCV GCV
    D00317 Famciclovir (JAN/USP/INN) FCV FCV
    DG00647 Valaciclovir VACV VCV
    DG00408 Penciclovir PCV PCV
    DG00649 Valganciclovir VGCV VGV VGV
    DG00648 Cidofovir CDV CDV
    D07249 Brivudine (INN) BVDU
    DG00651 Foscarnet PFA FOS
    D00391 Trifluridine (JAN/USP/INN) TFT
  HBV reverse transcriptase inhibitor
    D00353 Lamivudine (JAN/USP/INN) 3TC 3TC
    D01982 Tenofovir disoproxil fumarate (JAN/USAN) TDF TDF
    DG01224 Adefovir ADV
    DG00661 Entecavir ETV ETV
    D06675 Telbivudine (USAN/INN) LdT
    D10428 Tenofovir alafenamide (USAN/INN) TAF TAF
    D10605 Tenofovir alafenamide fumarate (JAN/USAN) TAF TAF
  HIV reverse transcriptase inhibitor
    D00413 Zidovudine (JP19/USP/INN) AZT ZDV
    D00296 Didanosine (JAN/USP/INN) ddI ddI
    D00412 Zalcitabine (JAN/USP/INN) ddC ddC
    D00445 Stavudine (USAN/INN) d4T d4T
    DG00660 Abacavir ABC ABC
    D01199 Emtricitabine (JAN/USAN/INN) FTC FTC
    D00435 Nevirapine (JAN/USP/INN) NVP NVP
    DG00662 Delavirdine DLV DLV
    D00896 Efavirenz (JAN/USP/INN) EFV EFV
    D04112 Etravirine (JAN/USAN/INN) ETR
    DG00663 Rilpivirine RPV RPV
  HIV integrase inhibitor
    DG00666 Raltegravir RAL RAL
    D06677 Elvitegravir (JAN/USAN) EVG EVG
    DG00667 Dolutegravir DTG DTG
  HCV NS5A/NS5B inhibitor
    DG01669 Daclatasvir DCV
    DG01818 Ledipasvir LDV
    DG01819 Ombitasvir OBV
    D10625 Elbasvir (JAN/USAN/INN) EBR
    D10806 Velpatasvir (JAN/USAN/INN) VEL
    D00423 Ribavirin (JP19/USP/INN) RBV
    D10366 Sofosbuvir (JAN/USAN/INN) SOF
    DG01886 Dasabuvir DAS
    DG01824 Beclabuvir BCV
  Other inhibitor
    D09537 Favipiravir (JAN/USAN/INN) FPV FPV
    D10564 Amenamevir (JAN/INN) AMNV
    D02500 Imiquimod (JAN/USP/INN) IQM
Polyprotein cleavage inhibitor
  HIV protease inhibitor
    DG00653 Saquinavir SQV SQV
    DG00654 Indinavir IDV IDV
    D00427 Ritonavir (JAN/USP/INN) RTV RTV
    DG00655 Nelfinavir NFV NFV
    D00894 Amprenavir (JAN/USAN/INN) APV APV
    DG00656 Fosamprenavir FPV FPV
    DG00657 Atazanavir ATV ATV
    DG00658 Tipranavir TPV TPV
    DG00659 Darunavir DRV DRV
    D01425 Lopinavir (JAN/USP/INN) LPV LPV
    D02498 Lopinavir and ritonavir LPV/r
  HCV NS3/4A inhibitor
    D09012 Telaprevir (JAN/USAN/INN) TVR
    D08876 Boceprevir (INN/USAN) BOC
    DG01246 Simeprevir SMV
    D10093 Asunaprevir (JAN/USAN) ASV
    DG03051 Grazoprevir GZR
    DG01820 Paritaprevir PTV
    D09987 Vaniprevir (JAN/USAN/INN) VPV
  HCMV IE2 antisense
    D07989 Fomivirsen (INN) FMV
Virus release inhibitor
  Neuraminidase inhibitor
    DG00664 Zanamivir ZAN
    DG00665 Oseltamivir OTV
    D03829 Peramivir (USAN/INN) PRV
    D09547 Laninamivir octanoate hydrate (JAN) LO
Others
  Natural product
    D05529 Podofilox (USAN) PDX
    D08997 Sinecatechins (USAN) SINE

[Antibacterials]
Cell wall biosynthesis inhibitor, beta-lactam
  beta-Lactamase sensitive penicillin
    DG00534 Benzylpenicillin PCG
    DG00535 Phenoxymethylpenicillin PCV
    DG00536 Propicillin PPPC
    DG00538 Pheneticillin PEPC
  beta-Lactamase resistant penicillin
    DG00540 Dicloxacillin DCX DCX MDIPC
    DG00541 Cloxacillin MCIPC
    DG02500 Methicillin MET MET DMPPC
    DG00542 Oxacillin OXA OXA MPIPC
    DG00543 Flucloxacillin MFIPC
    DG00544 Nafcillin NAF NAF NFPC
  Extended spectrum penicillin
    DG00517 Ampicillin AMP AMP ABPC
    DG00518 Pivampicillin PVPC
    DG00519 Carbenicillin CAR CAR CBPC
    DG00520 Amoxicillin AMX AMX AMPC
    DG00521 Carindacillin CIPC
    DG00522 Bacampicillin BAPC
    DG00523 Pivmecillinam PMPC
    DG00524 Azlocillin AZL AZL
    DG00525 Mezlocillin MEZ MEZ MZPC
    D02888 Amdinocillin (USAN) MPC
    DG00526 Piperacillin PIP PIP PIPC
    DG00527 Ticarcillin TIC TIC TIPC
    DG00529 Talampicillin TAPC
    DG00530 Sulbenicillin SBPC
    DG00532 Hetacillin IPABPC
    DG00533 Aspoxicillin ASPC
    D02065 Ampicillin sodium and sulbactam sodium (JP19) SAM SAM S/A
    D02136 Ampicillin and dicloxacillin sodium ABPC/MDIPC
    D02502 Ampicillin and cloxacillin ABPC/MCIPC
    D06485 Amoxicillin hydrate and potassium clavulanate AMC AMC AMC, ACV
    D02503 Clavulanic acid and ticarcillin TIM TIM TIPC/CVA
    D02505 Tazobactam and piperacillin (JP19) TZP TZP T/P
  Beta-lactamase inhibitor
    DG00545 Sulbactam SUL SUL SBT
    DG00546 Tazobactam TZB TZB TAZ
    DG00547 Sultamicillin SBTPC
    DG01261 Clavulanic acid CLA CLA
    D10340 Avibactam sodium (JAN) AVI
    D10726 Relebactam (USAN) REL
    D10998 Vaborbactam (USAN/INN) VAB
  Other penicillin
    DG00443 Carfecillin CFPC
    DG01432 Lenampicillin LAPC
    D01334 Cyclacillin (USAN) ACPC
    D02415 Apalcillin sodium (USAN) APPC
  First-generation cephalosporin
    DG00548 Cephalexin LEX LEX CEX
    D01075 Cephaloridine (USAN) CER
    DG00549 Cefalotin CEF CEF CET
    DG00550 Cefazolin CFZ CFZ CEZ
    DG00551 Cefadroxil CFR CFR CDX
    DG00552 Cefatrizine CFT
    DG00553 cephapirin HAP HAP CEPR
    D00264 Cephradine (USP) RAD RAD CED
    DG00554 Cefacetrile CEC
    DG00555 Cefroxadine CXD
    DG00556 Ceftezole CTZ
  Second-generation cephalosporin
    DG00557 Cefoxitin FOX FOX CFX
    DG00558 Cefuroxime CXM CXM CXM
    DG00559 Cefamandole FAM FAM CMD
    DG00560 Cefaclor CEC CEC CCL
    DG00561 Cefotetan CTT CTT CTT
    DG00562 Cefonicid CID CID
    DG00563 Cefotiam CTM
    DG00564 Loracarbef LOR LOR LCBF
    DG00565 Cefmetazole CMZ CMZ CMZ
    DG00566 Cefprozil CPR CPR CFPZ
    DG00567 Cefminox CMNX
    DG00568 Cefbuperazone CBPZ
    DG00569 Flomoxef FMOX
  Third-generation cephalosporin
    DG00570 Cefotaxime CTX CTX CTX
    DG00571 Ceftazidime CAZ CAZ CAZ
    DG00572 Cefsulodin CFS
    DG00573 Ceftriaxone CRO CRO CTRX
    DG00574 Cefmenoxime CMX
    DG00575 Latamoxef MOX MOX LMOX
    DG00576 Ceftizoxime ZOX ZOX CZX
    DG00577 Cefixime CFM CFM CFIX
    DG00578 Cefodizime CDZM
    DG00579 Cefetamet FET FET CEMT
    DG00580 Cefpiramide CPM
    DG00581 Cefoperazone CFP CFP CPZ
    DG00582 Cefpodoxime CPD CPD CPDX
    DG00583 Ceftibuten CTB CTB CETB
    DG03053 Cefdinir CDR CDR CFDN
    DG00584 Cefditoren CDN CDN CDTR
    DG00585 Cefcapene CFPN
    DG01208 Cefteram CFTM
    D10779 Ceftazidime and avibactam CZA
    D08772 Cefoperazone sodium and sulbactam sodium (JP19) SBT/CPZ
  Fourth-generation cephalosporin
    DG00586 Cefepime FEP FEP CFPM
    DG00587 Cefpirome CPR
    DG00588 Cefozopran CZOP
  Other cephalosporin
    DG01209 Ceftobiprole BPR CBP
    D08884 Ceftaroline fosamil (USAN/INN) CPT
    DG01205 Cefaloglycin CEG
    DG01206 Cefoselis CFSL
    DG01207 Cefpimizole CPIZ
    DG01211 Cefuzonam CZON
    D01054 Cefluprenam (JAN/INN) CFLP
    DG00594 Faropenem FRPM
    DG02976 Cefiderocol FDC CFDC
    D10577 Ceftolozane sulfate and tazobactam sodium C/T TAZ/CTLZ
  Monobactam
    DG00589 Aztreonam ATM ATM AZT
    DG00590 Carumonam CRMN
  Carbapenem
    DG00591 Meropenem MEM MEM MEPM
    DG00592 Ertapenem ETP ETP ETP
    DG00593 Doripenem DOR DOR DRPM
    D01057 Biapenem (JAN/USAN/INN) BIPM
    DG03012 Tebipenem pivoxil TBPM
    DG01212 Imipenem IPM IPM IPM
    D01048 Panipenem (JP19/INN) PAPM
    D09849 Ritipenem acoxil hydrate (JAN) RIPM
    D00344 Imipenem and cilastatin sodium (JP19) IPM/CS
    D11015 Meropenem and vaborbactam MVB
    D02509 Panipenem and betamipron (JP19) PAPM/BP
Cell wall biosynthesis inhibitor, other
  Glycopeptide
    DG00086 Vancomycin VAN VAN VCM
    D02142 Teicoplanin (JP19/USAN/INN) TEC TEC TEIC
    D06057 Telavancin hydrochloride (USAN) TLV
    D03640 Dalbavancin (USAN/INN) DAL
    DG00632 Oritavancin ORI
  Other peptidoglycan biosynthesis inhibitor
    D00877 Cycloserine (JP19/USP/INN) DCS CS
    DG00633 Fosfomycin FOF FOF FOM
    D09788 Enramycin hydrochloride (JAN) EDC
Protein biosynthesis inhibitor
  Aminoglycoside
    DG00082 Streptomycin STR STR SM
    DG00608 Tobramycin TOB TOB TOB
    DG00401 Gentamicin GEN GEN GM
    DG00085 Kanamycin KAN KAN KM
    DG00003 Neomycin NEO FRM
    DG00403 Amikacin AMK AMK AMK
    DG00609 Netilmicin NET NET NTL
    DG00610 Sisomicin SISO
    DG00611 Dibekacin DKB
    DG00612 Ribostamycin RSM
    DG00613 Isepamicin ISP
    DG00614 Arbekacin ABK ABK
    DG00615 Bekanamycin AKM
    DG01833 Plazomicin PLZ
    DG00634 Spectinomycin SPT SPT SPCM
    DG01219 Enviomycin EVM
    DG00641 Capreomycin CAP CPRM
    DG01123 Micronomicin MCR
    DG00084 Paromomycin PRM
    D09394 Fidaxomicin (JAN/USAN) FDX
    DG01200 Astromicin ASTM
    D02322 Apramycin (USAN/INN) APR
    D02270 Viomycin sulfate (JAN) VM
  Tetracycline
    DG00396 Demeclocycline DMCTC
    DG00008 Doxycycline DOX DOX DOXY
    DG00007 Chlortetracycline CTC
    DG00514 Metacycline MTC
    DG00397 Oxytetracycline OTC
    DG00005 Tetracycline TET TET TC
    DG00009 Minocycline MIN MIN MINO
    D01079 Tigecycline (JAN/USP) TGC TGC TGC
    DG01199 Eravacycline ERV
    DG01198 Omadacycline OMC
  Macrolide
    DG00436 Erythromycin ERY ERY EM
    DG00602 Spiramycin SPM
    DG01903 Midecamycin MDM
    DG00603 Oleandomycin OL
    D01710 Roxithromycin (JP19/USAN/INN) RXM
    DG00604 Josamycin JM
    DG00605 Clarithromycin CLR CLR CAM
    DG00606 Azithromycin AZM AZM AZM
    D01897 Rokitamycin (JAN/INN) RKM
    D03865 Dirithromycin (USP/INN) DTM DTM
    D01078 Telithromycin (JAN/USAN/INN) TEL TEL TEL
    DG01203 Kitasamycin LM
  Lincosamide
    DG00435 Clindamycin CLI CLI CLDM
    DG00607 Lincomycin LCM
  Streptogramin
    D00854 Quinupristin and dalfopristin Q-D QPR/DPR
  Amphenicol
    DG00399 Chloramphenicol CHL CHL CP
    DG00516 Thiamphenicol TP
  Pleuromutilin
    DG03066 Lefamulin LEF
  Oxazolidinone
    D00947 Linezolid (JAN/USAN/INN) LZD LZD LZD
    DG01442 Tedizolid TZD TZD
  Other protein biosynthesis inhibitor
    DG00398 Fusidic acid FA FA
    DG00402 Mupirocin MUP
Folic acid biosynthesis inhibitor
  Intermediate-acting sulfonamide
    D00285 Co-Trimoxazole (BAN) SXT SXT ST
  Trimethoprim
    DG00595 Trimethoprim TMP TMP
    DG00596 Iclaprim ICL
  Aminosalicylic acid
    DG01873 Para-aminosalicylate PAS PAS
Nucleic acid synthesis inhibitor
  Fluoroquinolone
    DG00616 Ofloxacin OFX OFX OFLX
    DG00617 Ciprofloxacin CIP CIP CPFX
    DG00619 Enoxacin ENX ENX ENX
    D02469 Temafloxacin hydrochloride (JAN/USAN) TMFX
    DG00620 Norfloxacin NOR NOR NFLX
    DG00621 Lomefloxacin LOM LOM LFLX
    D01716 Fleroxacin (JAN/USAN/INN) FLE FLE FLRX
    D00590 Sparfloxacin (JAN/USAN/INN) SPX SPX SPFX
    DG00623 Grepafloxacin GRX GRX GPFX
    DG00624 Levofloxacin LVX LVX LVFX
    DG00625 Trovafloxacin TVA TVA
    DG00626 Moxifloxacin MXF MXF MFLX
    DG00628 Gatifloxacin GAT GAT GFLX
    D01144 Prulifloxacin (JAN/INN) PUFX
    DG00629 Pazufloxacin PZFX
    D02540 Garenoxacin mesylate (USAN) GRNX
    D02475 Sitafloxacin (USAN) STFX
    DG01217 Tosufloxacin TFLX
    DG01215 Delafloxacin DLX
    D10772 Lascufloxacin hydrochloride (JAN) LSFX
    D01147 Nadifloxacin (JAN/INN) NDFX
    D02463 Balofloxacin hydrate (JAN) BLFX
    D02539 Clinafloxacin hydrochloride (USAN) CLX
    D01209 Novobiocin sodium (JAN/USP) NB
  Other quinolone
    DG00630 Nalidixic acid NAL NAL NA
    D01431 Piromidic acid (JAN/INN) PA
    DG00631 Pipemidic acid PPA
    D00872 Cinoxacin (JP19/USP/INN) CIN CIN CINX
    D09544 Ozenoxacin (JAN/USAN/INN) OZNX
    D02303 Miloxacin (INN) MLX
    DG01443 Coumermycin CMRM
  Rifamycin
    DG00639 Rifampicin RIF RIF RFP
    D00424 Rifabutin (JAN/USP/INN) RFB RFB RBT
    D00879 Rifapentine (USAN/INN) RFP RFP
  DNA replication inhibitor
    D00278 Clofazimine (JAN/USP/INN) CLO
Cell membrane function inhibitor
  Polypeptide
    DG00087 Colistin CST CST CL
    DG00083 Polymyxin B PMB PMB PL-B
    DG00400 Bacitracin BC
  Lipopeptide
    D01080 Daptomycin (JAN/USAN/INN) DAP DAP DAP
Other antibacterials
  Mycolic acid biosynthesis inhibitor
    DG00642 Isoniazid INH INH INH
    D01195 Prothionamide (JP19) PTO PTH
    D00591 Ethionamide (JP19/USP/INN) ETO ETH
    D09785 Delamanid (JAN/USAN) DMD
  Arabinosyltransferase inhibitor
    DG00643 Ethambutol EMB EB
  Membrane-bound ATP synthase inhibitor
    DG00644 Bedaquiline BDQ
  Monoclonal antibody
    D10453 Bezlotoxumab (USAN/INN) BEZ
Bactericidal action
  Imidazole
    DG00006 Metronidazole MTZ MNZ
  Hydantoin type nitrofuran
    D00439 Nitrofurantoin (JAN/USP/INN) NIT NIT
  Pyrazinamide
    D00144 Pyrazinamide (JP19/USP/INN) PZA PZA
  5-Nitrofurans
    D00862 Nitrofurazone (USP) NF

[Antifungals]
Ergosterol biosynthesis inhibitor
  Imidazole
    DG00004 Miconazole MCZ
    D00351 Ketoconazole (JP19/USP) KTC KTC KCZ
    D00282 Clotrimazole (JP19/USP/INN) CLT CLT
    DG01297 Croconazole CCZ
  Triazole
    DG00371 Fluconazole FLC FLC FLCZ
    D00350 Itraconazole (JP19/USP) ITC ITC ITCZ
    D00578 Voriconazole (JP19/USP/INN) VRC VRC VRCZ
    D02555 Posaconazole (JAN/USAN/INN) POS POS PSCZ
    D10750 Isavuconazole (INN) ISA
    D10021 Efinaconazole (JAN/USAN/INN) EFCZ
    DG02844 Ravuconazole RVCZ
  Other ergosterol biosynthesis inhibitor
    DG00375 Terbinafine TRB TRB
Cell membrane function inhibitor
  Polyene macrolide
    D00202 Nystatin (JP19/USP/INN) NYT NYT NYS
    D00203 Amphotericin B (JP19/USP/INN) AMB AMB AMPH-B
    D00884 Natamycin (USP/INN) PMR
    D02143 Trichomycin (JP19) TRM
    D01458 Variotin (JAN) VR
    D01829 Pentamycin (JAN) PNT
  Echinocandin
    DG00636 Caspofungin CAS CAS CPFG
    DG00637 Micafungin MFG MCFG
    D03211 Anidulafungin (USAN) AFG
Nucleic acid synthesis inhibitor
  Fluoropyrimidine
    D00323 Flucytosine (JP19/USP/INN) 5FC 5FC 5-FC
Mitosis inhibitor
  Griseofulvin
    D00209 Griseofulvin (JAN/USP/INN) GRF

[Other entries]
AC: Antimicrobial Agents and Chemotherapy by American Society for Microbiology
